MNXR95424: Acetoin transport via ABC system

Reaction: H(+) [side 1] + ADP [side 1] + (R)-acetoin [side 1] + phosphate [side 1] = ATP [side 1] + (R)-acetoin [side 2] + H2O [side 1]
Mass and charge balanced. Transport between compartments.

The same reaction in each source database:
- BiGG ACTNabc (Acetoin transport via ABC system): ADP C10H12N5O10P2 [cytosol] + H+ [cytosol] + Phosphate [cytosol] + R  Acetoin C4H8O2 [cytosol] = ATP C10H12N5O13P3 [cytosol] + H2O H2O [cytosol] + R  Acetoin C4H8O2 [extracellular]
